Reaction: a 1,2-diacyl-sn-glycero-3-phospho-(1D-myo-inositol-4,5-bisphosphate) + H(+) + ADP = a 1,2-diacyl-sn-glycero-3-phospho-(1D-myo-inositol-5-phosphate) + ATP
Mass and charge balanced.

The same reaction in each source database:
- Rhea: a 1,2-diacyl-sn-glycero-3-phospho-(1D-myo-inositol-5-phosphate) + ATP = a 1,2-diacyl-sn-glycero-3-phospho-(1D-myo-inositol-4,5-bisphosphate) + ADP + H(+)

Names: 1-phosphatidylinositol-5-phosphate 4-kinase
EC numbers: 2.7.1.149 (1-phosphatidylinositol-5-phosphate 4-kinase)
Source identifiers: Rhea 12280
MetaNetX MNXR189800
